MNXR134641: reaction in the MetaNetX namespace

Reaction: 3 H(+) + dTDP-4-dehydro-2,6-dideoxy-alpha-D-glucose + NADPH = dTDP-L-olivose + NADP(+)
Mass and charge balanced.
Compounds:
- H(+) (MNXM1; mnx:PROTON), H, charge 1, SMILES [H+]
- dTDP-4-dehydro-2,6-dideoxy-alpha-D-glucose (MNXM5728; chebi:84537), C16H22N2O14P2, charge -2, SMILES CC1=CN([C@H]2C[C@H](O)[C@@H](COP(=O)([O-])OP(=O)([O-])O[C@@H]3C[C@@H](O)C(=O)[C@@H](C)O3)O2)C(=O)NC1=O
- NADPH (MNXM738702; chebi:57783), C21H26N7O17P3, charge -4, SMILES NC(=O)C1=CN([C@@H]2O[C@H](COP(=O)([O-])OP(=O)([O-])OC[C@H]3O[C@@H](N4C=NC5=C4N=CN=C5N)[C@H](OP(=O)([O-])[O-])[C@@H]3O)[C@@H](O)[C@H]2O)C=CC1
- dTDP-L-olivose (MNXM3985; chebi:29733), C16H26N2O14P2, charge 0, SMILES CC1=CN([C@H]2C[C@H](O)[C@@H](COP(=O)(O)OP(=O)(O)O[C@@H]3C[C@H](O)[C@@H](O)[C@H](C)O3)O2)C(=O)NC1=O
- NADP(+) (MNXM5; chebi:58349), C21H25N7O17P3, charge -3, SMILES NC(=O)C1=CC=C[N+]([C@@H]2O[C@H](COP(=O)([O-])OP(=O)([O-])OC[C@H]3O[C@@H](N4C=NC5=C4N=CN=C5N)[C@H](OP(=O)([O-])[O-])[C@@H]3O)[C@@H](O)[C@H]2O)=C1

The same reaction in each source database:
- ModelSEED rxn04293: NADPH + H+ + dTDP-4-oxo-2,6-dideoxy-D-glucose = NADP + dTDP-L-olivose
